Ligand: [Tyr8]bradykinin
Type: peptide

Targets:
B2 receptor [BDKRB2] (agonist, full agonist; pIC50 8.0; human; PMID 8302267)
B2 receptor [Bdkrb2] (agonist, full agonist; pIC50 8.1; mouse; PMID 8302267)